Reaction catalysed:
- D-apiitol + NAD(+) = aldehydo-D-apiose + NADH + H(+)
Rhea reactions: D-apiitol + NAD(+) = aldehydo-D-apiose + NADH + H(+) (RHEA:15301)

This is EC 1.1.1.114, apiose 1-reductase.
Other names: D-apiitol reductase; D-apiose reductase
Class: Oxidoreductases (EC 1.-.-.-) > Acting on the CH-OH group of donors (EC 1.1.-.-) > With NAD(+) or NADP(+) as acceptor (EC 1.1.1.-)
